Reaction: Acetyl-CoA + Histamine <-> Coenzyme A + 4-(beta-Acetylaminoethyl)imidazole (SABIO-RK)
Pathways: Histidine metabolism
KEGG Reaction: R02152